LPAR4
Organism: Homo sapiens
Identifier: Q99677
Protein name: Lysophosphatidic acid receptor 4

Regulation collected from pathway and interaction resources:
LIPH (Lipase member H) activates LPAR4 [CellTalkDB, EMBRACE, Fantom5, HPMR, Ramilowski2015, Wang, connectomeDB2020, iTALK; PMID 12724320, 12006486]
LPA (Apolipoprotein(a)) acts on LPAR4 [CellTalkDB; PMID 25849892]
Signalling regulators without a cited paper, each activates LPAR4: DDHD1 [Wang]
E2F4 (Transcription factor E2F4) regulates transcription of LPAR4 [HTRIdb; PMID 17531812]
RUNX2 (Runt-related transcription factor 2) induces transcription of LPAR4 [ExTRI, NTNU.Curated; PMID 18625716]
11132720 acts on LPAR4 [Guide2Pharma; PMID 19366702]
5497152 acts on LPAR4 [Guide2Pharma; PMID 12724320]
Small molecules without a cited paper, each acts on LPAR4: 49846579 [CancerDrugsDB]

Intercellular roles and location: adhesion, cell adhesion, cell surface, extracellular, intracellular, plasma membrane, plasma membrane transmembrane, receptor, transmembrane